MNXR193985: reaction in the MetaNetX namespace

Reaction: cholesterol (MNXM726122) + a reduced flavin (MNXM728238) + O2 (MNXM735438) = an oxidized flavin (MNXM729100) + 25-hydroxycholesterol (MNXM740834) + H2O (WATER)
Not balanced or not checked.
Compounds:
- cholesterol (MNXM726122; chebi:16113), C27H46O, charge 0, SMILES CC(C)CCC[C@@H](C)[C@H]1CC[C@H]2[C@@H]3CC=C4C[C@@H](O)CC[C@]4(C)[C@H]3CC[C@]12C
- a reduced flavin (MNXM728238; chebi:62787), C12H11N4O2*, charge 0, SMILES [*]N1C2=CC(C)=C(C)C=C2NC2=C1NC(=O)NC2=O
- O2 (MNXM735438; chebi:15379), O2, charge 0, SMILES O=O
- an oxidized flavin (MNXM729100; chebi:60531), C12H8N4O2*, charge -1, SMILES [*]N1C2=CC(C)=C(C)C=C2N=C2C(=O)[N-]C(=O)N=C21
- 25-hydroxycholesterol (MNXM740834; chebi:42977), C27H46O2, charge 0, SMILES C[C@H](CCCC(C)(C)O)[C@H]1CC[C@H]2[C@@H]3CC=C4C[C@@H](O)CC[C@]4(C)[C@H]3CC[C@]12C
- H2O (WATER; mnx:WATER), H2O, charge 0, SMILES [H]O[H]
EC numbers: 1.14.14

The same reaction in each source database:
- MetaCyc RXN66-661: cholesterol + dioxygen + a reduced [NADPH-hemoprotein reductase] => 25-hydroxycholesterol + H2O + an oxidized [NADPH-hemoprotein reductase]
